a 1-acyl-sn-glycero-3-phosphoethanolamine (cpd40170) in ModelSEED biochemistry

formula C6H13NO7PR, charge 0; SMILES *C(=O)OC[C@@H](O)COP(=O)([O-])OCC[NH3+]

Synonyms: 1-acyl-lysophosphatidylethanolamine zwitterion

ChEBI 64381

Formed in:
- a 1,2-diacyl-sn-glycerol + a 1,2-diacyl-sn-glycero-3-phosphoethanolamine <=> a 1-acyl-sn-glycero-3-phosphoethanolamine + a triacyl-sn-glycerol (rxn50102)
- a 2-acylglycerol + a 1,2-diacyl-sn-glycero-3-phosphoethanolamine <=> a 1,2-diacyl-sn-glycerol + a 1-acyl-sn-glycero-3-phosphoethanolamine (rxn50104)
- 1-Acyl-sn-glycerols + a 1,2-diacyl-sn-glycero-3-phosphoethanolamine <=> a 1,2-diacyl-sn-glycerol + a 1-acyl-sn-glycero-3-phosphoethanolamine (rxn50106)
- a 1,2-diacyl-sn-glycero-3-phosphoethanolamine + 1'-[1,2-diacyl-sn-glycero-3-phospho],3'-[1-acyl-sn-glycero-3-phospho]-glycerol <=> a cardiolipin + a 1-acyl-sn-glycero-3-phosphoethanolamine (rxn50428)
- a 1,2-diacyl-sn-glycero-3-phosphoethanolamine + 3-acyl-sn-glycerol <=> a 1-acyl-sn-glycero-3-phosphoethanolamine + 1,3-diacyl-sn-glycerol (rxn51081)
- a 2-acylglycerol + a 1,2-diacyl-sn-glycero-3-phosphoethanolamine <=> a 1-acyl-sn-glycero-3-phosphoethanolamine + a 2,3-diacyl-sn-glycerol (rxn51083)
- H2O + 1-acyl-2-(9Z,12Z)-octadecadienoyl-sn-glycero-3-phosphoethanolamine <=> H+ + Linoleate + a 1-acyl-sn-glycero-3-phosphoethanolamine (rxn51219)
- H2O + 1-acyl-2-(5Z,8Z,11Z,14Z)-eicosatetraenoyl-sn-glycero-3-phosphoethanolamine <=> H+ + Arachidonate + a 1-acyl-sn-glycero-3-phosphoethanolamine (rxn51221)
- Na+ [inside] + a 1-acyl-sn-glycero-3-phosphoethanolamine [inside] <=> Na+ [outside] + a 1-acyl-sn-glycero-3-phosphoethanolamine [outside] (rxn51813)
- N-(acetyl)-sphing-4-enine + a 1,2-diacyl-sn-glycero-3-phosphoethanolamine <=> a 1-acyl-sn-glycero-3-phosphoethanolamine + 1-O-acyl-N-(acetyl)-sphing-4-enine (rxn51936)
- H2O + a 1,2-diacyl-sn-glycero-3-phosphoethanolamine <=> Carboxylic acid + a 1-acyl-sn-glycero-3-phosphoethanolamine (rxn51947)
- a 1-acyl-sn-glycero-3-phosphocholine + a 1,2-diacyl-sn-glycero-3-phosphoethanolamine <=> a 1,2-diacyl-sn-glycero-3-phosphocholine + a 1-acyl-sn-glycero-3-phosphoethanolamine (rxn56371)
Consumed in:
- H2O + a 1-acyl-sn-glycero-3-phosphoethanolamine <=> Carboxylic acid + Glycerophosphoethanolamine (rxn50121)
- an acyl-CoA + a 1-acyl-sn-glycero-3-phosphoethanolamine <=> CoA + a 1,2-diacyl-sn-glycero-3-phosphoethanolamine (rxn50128)
- Arachidonyl-CoA + a 1-acyl-sn-glycero-3-phosphoethanolamine <=> CoA + 1-acyl-2-(5Z,8Z,11Z,14Z)-eicosatetraenoyl-sn-glycero-3-phosphoethanolamine (rxn50679)
- Linoleoyl-CoA + a 1-acyl-sn-glycero-3-phosphoethanolamine <=> CoA + 1-acyl-2-(9Z,12Z)-octadecadienoyl-sn-glycero-3-phosphoethanolamine (rxn50680)
- 16:1-delta9-CoA + a 1-acyl-sn-glycero-3-phosphoethanolamine <=> CoA + 1-acyl-2-(9Z)-hexadecenoyl-sn-glycero-3-phosphoethanolamine (rxn50712)
- Oleoyl-CoA + a 1-acyl-sn-glycero-3-phosphoethanolamine <=> CoA + 1-acyl-2-(9Z)-octadecenoyl-sn-glycero-3-phosphoethanolamine (rxn50713)
- Palmitoyl-CoA + a 1-acyl-sn-glycero-3-phosphoethanolamine <=> CoA + 1-acyl-2-hexadecanoyl-sn-glycero-3-phosphoethanolamine (rxn50721)
- strcoa + a 1-acyl-sn-glycero-3-phosphoethanolamine <=> CoA + 1-acyl-2-octadecanoyl-sn-glycero-3-phosphoethanolamine (rxn50722)
- Octanoyl-CoA + a 1-acyl-sn-glycero-3-phosphoethanolamine <=> CoA + 1-acyl-2-octanoyl-sn-glycero-3-phosphoethanolamine (rxn50723)
- H2O + a 1-acyl-sn-glycero-3-phosphoethanolamine <=> H+ + Aminoethanol + 1-Acyl-sn-glycerol 3-phosphate (rxn50923)
- a 1-acyl-sn-glycero-3-phosphocholine + a 1-acyl-sn-glycero-3-phosphoethanolamine <=> Glycerophosphocholine + a 1,2-diacyl-sn-glycero-3-phosphoethanolamine (rxn51967)
- a 1-acyl-sn-glycero-3-phosphoethanolamine <=> Aminoethanol + a 1-acyl-sn-glycero-2,3-cyclic phosphate (rxn54915)